Causal activity model. Organism: Schizosaccharomyces pombe.

1. glycerol-3-phosphate dehydrogenase (quinone) activity, enabled by gut2 [GO_REF:0000024]
   sn-glycerol 3-phosphate(2-) (located in cytosol) + 1,4-benzoquinones (located in mitochondrial intermembrane space) => glycerone phosphate(2-) (located in cytosol) + hydroquinones (located in mitochondrial intermembrane space) [GO_REF:0000024]
   occurs in: mitochondrial outer membrane [GO_REF:0000024]
   part of: glycerol-3-phosphate shuttle [GO_REF:0000033]
2. glycerone kinase activity, enabled by dak1 [GO_REF:0000033, PMID 10091325, PMID 16535475]
   dihydroxyacetone (located in cytosol) => glycerone phosphate(2-) (located in cytosol) [GO_REF:0000033, PMID 10091325, PMID 16535475]
   occurs in: cytosol [GO_REF:0000033, PMID 16823372]
   part of: glycerol catabolic process [PMID 10091325]
3. glycerol-3-phosphate dehydrogenase (NAD+) activity, enabled by gpd2 [GO_REF:0000116]
   glycerone phosphate(2-) (located in cytosol) + NADH(2-) (located in cytosol) => sn-glycerol 3-phosphate(2-) (located in cytosol) + NAD(1-) (located in cytosol) [GO_REF:0000003, GO_REF:0000116, PMID 8825100]
   occurs in: cytosol [GO_REF:0000033]
   part of: glycerol-3-phosphate metabolic process [GO_REF:0000033]
4. glycerol-3-phosphate dehydrogenase (NAD+) activity, enabled by gpd1 [GO_REF:0000003, GO_REF:0000116, PMID 8825100]
   glycerone phosphate(2-) (located in cytosol) + NADH(2-) (located in cytosol) => sn-glycerol 3-phosphate(2-) (located in cytosol) + NAD(1-) (located in cytosol) [GO_REF:0000003, GO_REF:0000116, PMID 8825100]
   occurs in: cytosol [GO_REF:0000033]
   part of: glycerol-3-phosphate metabolic process [GO_REF:0000033]
5. sn-glycerol 3-phosphatase activity, enabled by protein
   sn-glycerol 3-phosphate(2-) (located in cytosol) => glycerol (located in cytosol) [GO_REF:0000024]
   occurs in: cytosol
   part of: glycerol biosynthetic process
6. glycerol dehydrogenase (NAD+) activity, enabled by gld1 [PMID 20396879, PMID 3017714]
   glycerol (located in cytosol) => dihydroxyacetone (located in cytosol) [PMID 20396879, PMID 3017714]
   occurs in: cytosol [GO_REF:0000111]
   part of: glycerol catabolic process [PMID 20396879]
7. glycerone kinase activity, enabled by dak2 [GO_REF:0000033, PMID 16535475]
   dihydroxyacetone (located in cytosol) => glycerone phosphate(2-) (located in cytosol) [GO_REF:0000033, PMID 10091325, PMID 16535475]
   occurs in: cytosol [GO_REF:0000033, PMID 16823372]
   part of: glycerol catabolic process [GO_REF:0000111]
8. triose-phosphate isomerase activity, enabled by tpi1 [GO_REF:0000033, PMID 3912263]
   input: glycerone phosphate(2-) (located in cytosol) [GO_REF:0000003, GO_REF:0000116, PMID 8825100]
   occurs in: cytosol [GO_REF:0000033, PMID 16823372]
   part of: glycolytic process [PMID 3912263]

Gene products: dak1, dak2, gld1, gpd1, gpd2, gut2, tpi1

Model: glycerol metabolic process (GO:0006071)